Socs3 (MGI:MGI:1201791)
Organism: Mus musculus
Type: Gene Ontology causal activity model

Annotated activities:
- Socs3 acts causally upstream of or within cellular response to leukemia inhibitory factor [PMID 20439489]
- Socs3 acts causally upstream of or within negative regulation of inflammatory response [PMID 20530874]
- Socs3 acts causally upstream of or within branching involved in labyrinthine layer morphogenesis [PMID 11481489]
- Socs3 acts causally upstream of or within positive regulation of cell differentiation (occurs in inner cell mass) [PMID 15358627]
- Socs3 acts causally upstream of or within placenta blood vessel development (results in development of extraembryonic component) [PMID 11481489]
- Socs3 acts causally upstream of or within negative regulation of signal transduction [PMID 15358627]
- Socs3 acts causally upstream of or within negative regulation of insulin receptor signaling pathway [PMID 15169905]
- Socs3 acts causally upstream of or within regulation of protein phosphorylation [PMID 15169905]
- Socs3 has protein binding; input Cul5 [PMID 15601820]
- Socs3 has protein binding; input Elob [PMID 15601820]
- Socs3 has protein binding; input Rnf7 [PMID 15601820]
- Socs3 has protein binding; input Eloc [PMID 15601820]
- Socs3 has protein binding; input Insr [PMID 15169905]